# 6-hydroxynicotinate,hydrogen-donor:oxygen oxidoreductase (3-hydroxylating, decarboxylating)
KEGG reaction R00047

Equation
Oxygen + 6-Hydroxynicotinate + Reduced acceptor <=> 2,5-Dihydroxypyridine + CO2 + Acceptor + H2O

Compounds
  H2O (C00001, H2O)
  Oxygen (C00007, O2)
  CO2 (C00011, CO2)
  Acceptor (C00028)
  Reduced acceptor (C00030)
  6-Hydroxynicotinate (C01020, C6H5NO3)
  2,5-Dihydroxypyridine (C01059, C5H5NO2)

Substrate-product pairs
  6-Hydroxynicotinate / 2,5-Dihydroxypyridine (RC00115)

Enzymes
  (EC 1.14.99.-)

Comment
  the enzyme from Pseudomonas fluorescens TN5 uses NADH as hydrogen-donor (see R08764)
